# CYTH4
Organism: Homo sapiens
Identifier: Q9UIA0
Protein name: Cytohesin-4

Regulation collected from pathway and interaction resources:
1. Signalling regulators without a cited paper, each activates CYTH4: GNA12, GNA13, GNB1, GNGT1 [Wang]
2. AR (Androgen receptor) regulates transcription of CYTH4 [HTRIdb; PMID 20610535]
3. FOXP3 (Forkhead box protein P3) regulates transcription of CYTH4 [HTRIdb; PMID 20554955]
4. Binding partners, no direction known: CCDC120 [HINT, IntAct; PMID 33961781, 32296183]; IPCEF1 [HINT, IntAct, Lit-BM-17; PMID 12920129, 33961781, 32296183]

Intercellular roles and location: intracellular, plasma membrane, tight junction